Myxol (cpd14648) in ModelSEED biochemistry

formula C40H56O3, charge 0, mass 584.0; SMILES CC1=C(/C=C/C(C)=C/C=C/C(C)=C/C=C/C=C(C)/C=C/C=C(C)/C=C/C=C(C)/C=C/C(O)C(C)(C)O)C(C)(C)CC(O)C1; InChIKey JJPMVSRTRMLHST-KLGGLCJPSA-N

Synonyms: 3',4'-didehydro-1',2'-dihydro-beta,psi-carotene-3,1',2'-triol

KEGG C15919; MetaCyc CPD-11449

Formed in:
- gamma-Carotene => Myxol (rxn07379)
- H2O + plectaniaxanthin <=> 2 H+ + Myxol (rxn20999)
- O2 + H+ + plectaniaxanthin + NADH-P-OR-NOP <=> H2O + Myxol + NAD-P-OR-NOP (rxn45765)
- O2 + 2 H+ + plectaniaxanthin + 2 Reduced-ferredoxins <=> H2O + Myxol + 2 Oxidized-ferredoxins (rxn60565)
Consumed in:
- Myxol => 4-Ketomyxol (rxn07380)
- Myxol => 4-Hydroxymyxol (rxn07381)
- L-Fucose + Myxol <=> H2O + myxol-2' fucoside (rxn21000)
- Myxol + GDP-beta-L-fucose <=> GDP + H+ + myxol-2' fucoside (rxn47537)